glutathione transferase
KEGG ortholog K25210
Symbol: LANCL1
EC: 2.5.1.18

[Reactions catalysed]
  RX + Glutathione <=> Halide + R-S-Glutathione (R03522)

[Pathways]
  Glutathione metabolism (map00480)
  Metabolic pathways (map01100)

[Functional classification]
  Enzymes > 2. Transferases > 2.5  Transferring alkyl or aryl groups, other than methyl groups > 2.5.1  Transferring alkyl or aryl groups, other than methyl groups (only sub-subclass identified to date) > 2.5.1.18  glutathione transferase

[Genes in model organisms]
  Homo sapiens (human): LANCL1
  Mus musculus (house mouse): Lancl1
  Rattus norvegicus (rat): Lancl1
  Danio rerio (zebrafish): lancl1

[Cross-references]
  GO: 0004364

[References]
  Mayer H et al. Organization and chromosomal localization of the human and mouse genes coding for LanC-like protein 1 (LANCL1). Cytogenet Cell Genet 93:100-4 (2001) doi:10.1159/000056958
  Huang C et al. Developmental and activity-dependent expression of LanCL1 confers antioxidant activity required for neuronal survival. Dev Cell 30:479-87 (2014) doi:10.1016/j.devcel.2014.06.011
